ZIP2 (SGD:S000003218)
Organism: Saccharomyces cerevisiae S288C
Type: Gene Ontology causal activity model

Annotated activities:
- ZIP2 has DNA secondary structure binding [PMID 30566683]
- ZIP2 acts in reciprocal meiotic recombination [PMID 15066280]
- ZIP2 acts in positive regulation of protein sumoylation [PMID 23326245]
- ZIP2 acts in homologous chromosome pairing at meiosis [PMID 15805472]
- ZIP2 acts in synaptonemal complex assembly [PMID 9590170]
Other statements:
- ZIP2 (located in mitochondrion) [PMID 22842922]
- ZIP2 (located in synaptonemal complex) [PMID 9590170]